a ganglioside Fuc-GM1 (d18:1(4E)) + H2O = alpha-Fuc-(1->2)-beta-Gal-(1->3)-beta-GalNAc-(1->4)-[alpha-Neu5Ac-(2->3)]-beta-Gal-(1->4)-Glc + an N-acylsphing-4-enine
Rhea reaction RHEA:86919

Left side:
- a ganglioside Fuc-GM1 (d18:1(4E)) [α-L-Fuc-(1→2)-β-D-Gal-(1→3)-β-D-GalNAc-(1→4)-[α-Neu5Ac-(2→3)]-β-D-Gal-(1→4)-β-D-Glc-(1↔1')-Cer(1−)]: CHEBI:78607; formula C62H105N3O35R, charge -1; SMILES *C(=O)N[C@@H](CO[C@@H]1O[C@H](CO)[C@@H](O[C@@H]2O[C@H](CO)[C@H](O[C@@H]3O[C@H](CO)[C@H](O)[C@H](O[C@@H]4O[C@H](CO)[C@H](O)[C@H](O)[C@H]4O[C@@H]4O[C@@H](C)[C@@H](O)[C@@H](O)[C@@H]4O)[C@H]3NC(C)=O)[C@H](O[C@]3(C(=O)[O-])C[C@H](O)[C@@H](NC(C)=O)[C@H]([C@H](O)[C@H](O)CO)O3)[C@H]2O)[C@H](O)[C@H]1O)[C@H](O)/C=C/CCCCCCCCCCCCC
- H2O [water]: CHEBI:15377; formula H2O, charge 0; SMILES O
Right side:
- alpha-Fuc-(1->2)-beta-Gal-(1->3)-beta-GalNAc-(1->4)-[alpha-Neu5Ac-(2->3)]-beta-Gal-(1->4)-Glc [α-L-Fucp-(1→2)-β-D-Galp-(1→3)-β-D-GalpNAc-(1→4)-[α-Neup5Ac-(2→3)]-β-D-Galp-(1→4)-D-Glcp(1−)]: CHEBI:156538; formula C43H71N2O33, charge -1; SMILES CC(=O)N[C@H]1[C@H](O[C@@H]2[C@H](O[C@]3(C(=O)[O-])C[C@H](O)[C@@H](NC(C)=O)[C@H]([C@H](O)[C@H](O)CO)O3)[C@@H](O)[C@H](O[C@H]3[C@H](O)[C@@H](O)C(O)O[C@@H]3CO)O[C@@H]2CO)O[C@H](CO)[C@H](O)[C@@H]1O[C@@H]1O[C@H](CO)[C@H](O)[C@H](O)[C@H]1O[C@@H]1O[C@@H](C)[C@@H](O)[C@@H](O)[C@@H]1O
- an N-acylsphing-4-enine [N-acylsphingosine]: CHEBI:52639; formula C19H36NO3R, charge 0; SMILES [1*]C(=O)N[C@@H](CO)[C@H](O)/C=C/CCCCCCCCCCCCC
Reaction SMILES (left to right): *C(=O)N[C@@H](CO[C@@H]1O[C@H](CO)[C@@H](O[C@@H]2O[C@H](CO)[C@H](O[C@@H]3O[C@H](CO)[C@H](O)[C@H](O[C@@H]4O[C@H](CO)[C@H](O)[C@H](O)[C@H]4O[C@@H]4O[C@@H](C)[C@@H](O)[C@@H](O)[C@@H]4O)[C@H]3NC(C)=O)[C@H](O[C@]3(C(=O)[O-])C[C@H](O)[C@@H](NC(C)=O)[C@]([H])([C@H](O)[C@H](O)CO)O3)[C@H]2O)[C@H](O)[C@H]1O)[C@H](O)/C=C/CCCCCCCCCCCCC.[H]O[H]>>[H][C@@]1([C@H](O)[C@H](O)CO)O[C@@](O[C@@H]2[C@@H](O)[C@H](O[C@H]3[C@H](O)[C@@H](O)C(O)O[C@@H]3CO)O[C@H](CO)[C@@H]2O[C@@H]2O[C@H](CO)[C@H](O)[C@H](O[C@@H]3O[C@H](CO)[C@H](O)[C@H](O)[C@H]3O[C@@H]3O[C@@H](C)[C@@H](O)[C@@H](O)[C@@H]3O)[C@H]2NC(C)=O)(C(=O)[O-])C[C@H](O)[C@H]1NC(C)=O.[1*]C(=O)N[C@@H](CO)[C@H](O)/C=C/CCCCCCCCCCCCC
Status: approved, chemically balanced.
Specific form of: a ganglioside Fuc-GM1 + H2O = alpha-Fuc-(1->2)-beta-Gal-(1->3)-beta-GalNAc-(1->4)-[alpha-Neu5Ac-(2->3)]-beta-Gal-(1->4)-Glc + an N-acyl-sphingoid base (RHEA:65548)

Literature: PMID:28179425
